# adenosine
Type: small molecule
Organism: Homo sapiens
Identifier: CHEBI:16335

Targets:
adenosine (small molecule) down-regulates Excitatory_synaptic_transmission (phenotype). PMID 18957298
adenosine (small molecule) up-regulates the activity of ADORA1 by binding. PMID 14662005
adenosine (small molecule) up-regulates the activity of ADORA2A by binding. PMID 14662005
adenosine (small molecule) up-regulates the activity of ADORA2B by binding. PMID 14662005
adenosine (small molecule) up-regulates the activity of ADORA3 by binding. PMID 14662005
adenosine (small molecule) up-regulates the activity of ADORA1 by chemical activation. PMID 31160049
adenosine (small molecule) up-regulates the activity of ADORA2A by chemical activation. PMID 31160049
adenosine (small molecule) up-regulates the activity of ADORA2B by chemical activation. PMID 31160049
adenosine (small molecule) up-regulates the activity of ADORA3 by chemical activation. PMID 31160049
adenosine (small molecule) down-regulates the activity of PI4K2A by chemical inhibition. PMID 21704602
adenosine (small molecule) down-regulates the activity of PI4K2B by chemical inhibition. PMID 21704602
adenosine (small molecule) up-regulates the quantity of ADP(3-) (small molecule) as its precursor. PMID 33961946
adenosine (small molecule) up-regulates the quantity of AMP (small molecule) as its precursor. PMID 18957298
adenosine (small molecule) up-regulates the quantity of inosine (small molecule) as its precursor. PMID 15926889